Enzyme: VRK2 (VRK serine/threonine kinase 2)
Species: Homo sapiens
Database: iPTMnet

Substrates (phosphorylation sites) (5):
- BANF1 (barrier to autointegration nuclear assembly factor 1): S4 (neXtProt); S4 (SIGNOR); T2 (SIGNOR); T3 (SIGNOR); S4 (UniProt); T2 (UniProt); T3 (UniProt); PMID 16495336, 20511217, 16371512
- COIL (coilin): S184 (neXtProt); S184 (UniProt); PMID 21920476
- NFATC2 (nuclear factor of activated T cells 2): S31 (SIGNOR); PMID 23105117
- TP53 (tumor protein p53): T18 (neXtProt); T18 (UniProt); PMID 16704422, 10606744
- USP25 (ubiquitin specific peptidase 25): S745 (SIGNOR); T680 (SIGNOR); T727 (SIGNOR); PMID 25755282
